Target: hsa-miR-1908-5p
Organism: Homo sapiens
Identifier: MIMAT0007881

Regulation collected from pathway and interaction resources:
1. NFKB1 (Nuclear factor NF-kappa-B p105 subunit) activates (majority of sources) or inhibits hsa-miR-1908-5p [TransmiR; PMID 26349979, 28039456]